Signed pathway graph from BioCarta. Organism: Homo sapiens.

SP1 activates transcription of (+) TERT
Estrogen/ER alpha activates transcription of (+) TERT
SP1/HDAC is a complex of HDAC1, SP1
SP1/HDAC represses transcription of (-) TERT
Mad/Max represses transcription of (-) TERT
Max/c-MYC activates transcription of (+) TERT
p53/SP1 is a complex of TP53, SP1
WT1 represses transcription of (-) TERT
ZNF42 represses transcription of (-) TERT

Genes (6): HDAC1, MZF1, SP1, TERT, TP53, WT1

Pathway: overview of telomerase protein component gene htert transcriptional regulation